Organism: Homo sapiens

Regulation collected from pathway and interaction resources:
1. PAK1 (Serine/threonine-protein kinase PAK 1) inhibits [this gene product] [HINT, HPRD, IntAct, LMPID, Lit-BM-17, PhosphoSite, REACH, RLIMS-P, SIGNOR, Sparser, iPTMnet, phosphoELM; PMID 15193260, 17389360, 21988832, 32814053, 15504720, 20889982, 18084006, 18650427, 19289209, 19863079, 21062069, 23038268, 30464262, 15642175, 19557173, 20507214, 24529727]
2. CDK5 (Cyclin-dependent kinase 5) activates [this gene product] [SIGNOR; PMID 25452387]
3. MAPK8 (Mitogen-activated protein kinase 8) activates [this gene product] [ACSN, Wang; PMID 12591950]
4. MARK3 (MAP/microtubule affinity-regulating kinase 3) acts on [this gene product] [HPRD, PhosphoPoint; PMID 14760703]
5. MAST2 (Microtubule-associated serine/threonine-protein kinase 2) acts on [this gene product] [HPRD, PhosphoPoint; PMID 14760703]
6. NTRK1 (High affinity nerve growth factor receptor) acts on [this gene product] [Cui2007, HPRD, PhosphoPoint, Wang; PMID 11157096]
7. NTRK2 (BDNF/NT-3 growth factors receptor) acts on [this gene product] [HPRD, PhosphoPoint; PMID 11157096]
8. NTRK3 (NT-3 growth factor receptor) acts on [this gene product] [HPRD, PhosphoPoint; PMID 11157096]
9. PRKD1 (Serine/threonine-protein kinase D1) inhibits [this gene product] [SIGNOR; PMID 21087603]
10. ULK1 (Serine/threonine-protein kinase ULK1) inhibits [this gene product] [SPIKE; PMID 20921139]
11. Signalling regulators without a cited paper, each activates [this gene product]: PLK1 [Wang]
12. Signalling regulators without a cited paper, each acts on [this gene product]: TRIM24 [PhosphoPoint]
13. Phosphorylation at Ser88 by PAK1 [HPRD, KEA, PhosphoSite, REACH, RLIMS-P, SIGNOR, Sparser; PMID 15504720, 15193260, 15642175, 18084006, 18650427, 19557173, 20507214, 24529727]
14. Binding partners, no direction known: AKAP9 [HINT, Wang; PMID 33961781, 35271311]; BACH1 [HINT, IntAct; PMID 33961781, 35271311, 35914814]; BCAS1 [HINT, HPRD, LMPID, Lit-BM-17, SPIKE; PMID 11148209, 17353931, 21533121, 17145710]; BMF [HINT, HuRI, LMPID; PMID 14561217, 20889982]; CDK5RAP2 [HINT, Wang; PMID 26496610, 33961781, 35271311, 35709258]; CEP152 [HINT, Wang; PMID 26496610, 33961781]; DLG4 [HPRD, SPIKE; PMID 14760703, 16713569]; DLGAP1 [HINT, HPRD, Lit-BM-17; PMID 10844022, 11148209]; DNAJB9 [HPRD, SPIKE; PMID 16169070]; DNAL4 [HINT, HuRI, IntAct; PMID 33961781, 32296183]; DYNC1H1 [HINT, HPRD, Wang; PMID 14760703, 26496610, 33961781, 35271311]; DYNC1I1 [HINT, HPRD, Lit-BM-17; PMID 11148209, 12475239, 33961781, 20921139]; DYNC1I2 [HINT, IntAct, LMPID, SPIKE, Wang; PMID 17353931, 24986880, 33961781, 35271311, 17551010, 17145710]; [this gene product] [BioGRID, HINT, HPRD, Lit-BM-17; PMID 33476154, 10426949, 11178896, 12475239, 15117959, 23482567, 31451806, 38454149, 16169070]; DYNLL2 [HINT, IntAct, SPIKE; PMID 17353931, 33961781, 35271311, 17145710]; DYRK1A [HINT, IntAct; PMID 33961781, 35271311, 35914814, 36950384]; EEF1A1 [HPRD, SPIKE; PMID 16169070]; ERG28 [HPRD, SPIKE; PMID 16169070]; FAM117B [HINT, HuRI, IntAct; PMID 26496610, 33961781, 35271311, 32296183]; FAM153A [HuRI, IntAct; PMID 32296183]; GAPDH [HPRD, SPIKE; PMID 14760703, 16713569]; GPHN [HINT, HPRD, IntAct, Lit-BM-17; PMID 12097491, 14760703, 21094642, 33961781, 35271311, 26496610, 27173435]; HMBOX1 [HINT, HuRI, IntAct; PMID 33961781, 32296183]; HOMER3 [HuRI, IntAct; PMID 32296183]; IHO1 [HuRI, IntAct; PMID 25416956, 32296183]; KANK2 [HINT, HuRI, IntAct; PMID 33961781, 35271311, 25416956, 32296183]; MORC3 [HINT, IntAct; PMID 26496610, 33961781, 35271311, 35914814]; MYO5A [HINT, HPRD, Lit-BM-17; PMID 10844022, 11148209, 35271311]; MYZAP [IntAct, Lit-BM-17; PMID 20412299]; NDE1 [HINT, Wang; PMID 33961781, 35271311]
15. Binding partners, no direction known: NDUFA4L2 [HPRD, SPIKE; PMID 16169070]; NEK6 [HINT, SPIKE; PMID 17353931, 32707033, 17145710]; NEK9 [HINT, IntAct, LMPID; PMID 20562859, 23482567, 25852190, 26496610, 33961781, 35271311, 21533121]; NFKBIA [HPRD, Lit-BM-17; PMID 9372968]; NOS1 [HINT, HPRD; PMID 33961781, 8864115, 9808772, 9837926]; OFD1 [HINT, Wang; PMID 26496610, 26638075, 33961781, 35271311]; PAX6 [HPRD, SPIKE; PMID 16098226]; PCM1 [HINT, Wang; PMID 26496610, 30217970]; PKIA [HINT, HPRD, HuRI; PMID 11978406]; PKIG [HINT, HPRD, HuRI; PMID 11978406]; PPP2R1A [HINT, Wang; PMID 26496610, 35271311]; RACK1 [IntAct, LMPID, Lit-BM-17; PMID 18420585, 21533121]; RGS2 [HPRD, Lit-BM-17, SPIKE; PMID 16169070, 21900206]; SMCP [HuRI, IntAct; PMID 32296183]; THAP8 [HPRD, SPIKE; PMID 16169070]; TP53BP1 [HINT, HPRD, LMPID, Lit-BM-17; PMID 15611139, 26496610, 33961781, 35271311, 21533121]; TRPS1 [HINT, LMPID; PMID 12761050, 26496610, 33961781, 35271311, 21533121]; TUBA1A [CA1, Wang; PMID 10679011]; TUBB [HPRD, Wang; PMID 14760703]; VIM [HPRD, SPIKE; PMID 14760703, 16713569]; ZHX1 [HPRD, SPIKE; PMID 16169070, 16713569]; ZMYND11 [HPRD, LMPID; PMID 11148209, 21533121]; ZNF710 [HINT, HuRI, IntAct; PMID 35271311, 32296183]

Intercellular roles and location: intracellular
NetPath pathways: Epidermal growth factor receptor (EGFR)

Target: DYNLL1
Identifier: P63167
Protein name: Dynein light chain 1, cytoplasmic